Candidate Homo sapiens genes, from OCR of the figure and alias matching: MAVS, TBK1, IRF3, IRF7, TRIM38, TOPORS, TRIM28, PIAS3, SENP2, SENP1
Candidate Mus musculus genes, from OCR of the figure and alias matching: Mavs, Tbk1, Irf3, Irf7, Traf6, Traf3, Trim38, Topors, Trim28, Pias3, Senp2, Senp1

Caption: SUMOylation of the RLR signaling pathway. A) The RLR signaling pathway. RIG‐I and MDA5 sense viral RNA and bind to the adapter protein MAVS, leading to MAVS aggregation and recruitment of TRAFs. The IKK complex and TBK1/IKKε are then activated to phosphorylate the transcription factors NF‐κB and IRF3/IRF7, which then translocate to the nucleus to induce the transcription of proinflammatory cytokines and type I interferons. B) SUMOylation of the components of the RLRs signaling pathway.
Paper: SUMOylation in Viral Replication and Antiviral Defense. Yao Fan, et al. Adv Sci (Weinh). 2022 Mar;9(7):2104126. PMC8895153, F3
Pathway figure: SUMOylation in Viral Replication and Antiviral Defense
